Reaction: H2O + alpha-N-Acetylneuraminyl-2,3-beta-D-galactosyl-1,4-N-acetyl-beta-D- glucosaminyl-1,3-beta-D-galactosyl-1,4-D-glucosylceramide <-> N-Acetylneuraminate + Gal-beta1->4GlcNAc-beta1->3Gal-beta1->4Glc-beta1->1'Cer (SABIO-RK)
MetaNetX Reaction: MNXR128717
Rhea Reaction: 47855 47854 47853 47852

Also curated for: Clostridium perfringens EC 3.2.1.18 exo-alpha-sialidase (PMID 1692829).